iECSP_1301: Oxidative Phosphorylation
Organism: Escherichia coli O157:H7 str. TW14359
51 reactions and 90 genes.

1. ATP synthase (four protons for one ATP) (periplasm), EC 3.6.3.14
   ADP [cytosol] + 4 H+ [periplasm] + Phosphate [cytosol] <=> ATP [cytosol] + H2O [cytosol] + 3 H+ [cytosol]
   Genes: ((atpF and atpE and atpB) and (atpC and atpD and atpG and atpA and atpH) and atpI) or ((atpF and atpE and atpB) and (atpC and atpD and atpG and atpA and atpH))

2. Gamma-butyrobetainyl-CoA: carnitine CoA transferase, EC 2.8.3.21
   Gamma-butyrobetainyl-CoA + L-Carnitine <=> L-Carnitinyl-CoA + Gamma-butyrobetaine  (cytosol)
   Genes: caiB

3. Carnitine-CoA racemase, EC 5.1.1
   L-Carnitinyl-CoA <=> D-carnitinyl-CoA  (cytosol)
   Genes: caiD

4. Crotonobetainyl-CoA: carnitine CoA transferase, EC 2.8.3.21
   L-Carnitine + Crotonobetainyl-CoA <=> L-Carnitinyl-CoA + Crotonobetaine  (cytosol)
   Genes: caiB

5. Carnityl-CoA dehydratse, EC 4.2.1.149
   L-Carnitinyl-CoA <=> Crotonobetainyl-CoA + H2O  (cytosol)
   Genes: caiD

6. Crotonobetaine-CoA Ligase
   ATP + CoA + Crotonobetaine => ADP + Crotonobetainyl-CoA + Phosphate  (cytosol)
   Genes: caiC

7. Carnitine-CoA Ligase
   ATP + CoA + L-Carnitine => ADP + L-Carnitinyl-CoA + Phosphate  (cytosol)
   Genes: caiC

8. D-Carnitine-CoA Ligase
   ATP + CoA + D-Carnitine => ADP + D-carnitinyl-CoA + Phosphate  (cytosol)
   Genes: caiC

9. Cytochrome oxidase bd (ubiquinol-8: 2 protons) (periplasm)
   2 H+ [cytosol] + 0.5 O2 [cytosol] + Ubiquinol-8 [cytosol] => H2O [cytosol] + 2 H+ [periplasm] + Ubiquinone-8 [cytosol]
   Genes: (appC and appB) or (cydA and cydB)

10. Cytochrome oxidase bo3 (ubiquinol-8: 4 protons) (periplasm)
   4 H+ [cytosol] + 0.5 O2 [cytosol] + Ubiquinol-8 [cytosol] => H2O [cytosol] + 4 H+ [periplasm] + Ubiquinone-8 [cytosol]
   Genes: cyoD and cyoC and cyoB and cyoA

11. Formate dehydrogenase (quinone-8) (periplasm)
   Formate [periplasm] + 2 H+ [cytosol] + Ubiquinone-8 [cytosol] => CO2 [periplasm] + H+ [periplasm] + Ubiquinol-8 [cytosol]
   Genes: (fdoI and fdoH and fdnG) or (fdnG and fdnH and fdnI)

12. Glycerol-3-phosphate dehydrogenase (ubiquinone-8)
   Glycerol 3-phosphate + Ubiquinone-8 => Dihydroxyacetone phosphate + Ubiquinol-8  (cytosol)
   Genes: (glpA and glpB and glpC) or glpD

13. Glucose dehydrogenase (ubiquinone-8 as acceptor) (periplasm)
   D-Glucose [periplasm] + H2O [periplasm] + Ubiquinone-8 [cytosol] => D-Gluconate [periplasm] + H+ [periplasm] + Ubiquinol-8 [cytosol]
   Genes: gcd or yliI

14. D-lactate dehydrogenase
   D-Lactate + Ubiquinone-8 => Pyruvate + Ubiquinol-8  (cytosol)
   Genes: dld

15. Pyruvate oxidase
   H2O + Pyruvate + Ubiquinone-8 => Acetate + CO2 + Ubiquinol-8  (cytosol)
   Genes: poxB

16. L-Lactate dehydrogenase (ubiquinone), EC 1.1.2.3
   L-Lactate + Ubiquinone-8 => Pyruvate + Ubiquinol-8  (cytosol)
   Genes: lldD or (ykgE and ykgF and ykgG)

17. Hydrogenase (ubiquinone-8: 2 protons) (periplasm)
   Hydrogen [cytosol] + 2 H+ [cytosol] + Ubiquinone-8 [cytosol] => 2 H+ [periplasm] + Ubiquinol-8 [cytosol]
   Genes: (hyaA and hyaB and hyaC) or (hybC and hybB and hybA and hybO) or (hycG and hycF and hyfG and hycD and hycC and hycB)

18. NADH dehydrogenase (ubiquinone-8 & 3 protons) (periplasm), EC 1.6.5.3
   4 H+ [cytosol] + NADH [cytosol] + Ubiquinone-8 [cytosol] => 3 H+ [periplasm] + NAD+ [cytosol] + Ubiquinol-8 [cytosol]
   Genes: nuoN and nuoM and nuoL and nuoK and nuoJ and nuoI and nuoH and nuoG and nuoF and nuoE and nuoC and nuoB and nuoA

19. NADH dehydrogenase (ubiquinone-8 )
   H+ + NADH + Ubiquinone-8 => NAD+ + Ubiquinol-8  (cytosol)
   Genes: ndh

20. NADPH Quinone Reductase (Ubiquinone-8)
   H+ + NADPH + Ubiquinone-8 => NADP+ + Ubiquinol-8  (cytosol)
   Genes: mdaB

21. NAD transhydrogenase, EC 1.6.1.3, 1.6.1.2, 1.6.1.1
   NAD+ + NADPH => NADH + NADP+  (cytosol)
   Genes: sthA or (pntB and pntA)

22. Nitrate reductase (Ubiquinol-8) (periplasm)
   2 H+ [cytosol] + Nitrate [cytosol] + Ubiquinol-8 [cytosol] => H2O [cytosol] + 2 H+ [periplasm] + Nitrite [cytosol] + Ubiquinone-8 [cytosol]
   Genes: (narV and narW and narH and narG) or (narG and narH and narJ and narI)

23. Nitrite Reductase (NADH), EC 1.7.1.4, 1.7.1.15
   5 H+ + 3 NADH + Nitrite => 2 H2O + 3 NAD+ + Ammonium  (cytosol)
   Genes: nirB and nirD

24. Polyphosphate kinase
   ATP + Diphosphate <=> ADP + Inorganic triphosphate  (cytosol)
   Genes: ppk

25. Polyphosphate kinase
   ATP + Phosphate <=> ADP + Diphosphate  (cytosol)
   Genes: ppk

26. Quinol monooxygenase (Ubiquinol-8)
   2 O2 + Ubiquinol-8 => 2 H+ + 2 Superoxide anion + Ubiquinone-8  (cytosol)
   Genes: ygiN

27. Succinate dehydrogenase (irreversible)
   Ubiquinone-8 + Succinate => Fumarate + Ubiquinol-8  (cytosol)
   Genes: sdhC and sdhD and sdhA and sdhB

28. NAD(P) transhydrogenase (periplasm), EC 1.6.1.1
   2 H+ [periplasm] + NADH [cytosol] + NADP+ [cytosol] => 2 H+ [cytosol] + NAD+ [cytosol] + NADPH [cytosol]
   Genes: pntB and pntA

29. Thioredoxin reductase (NADPH), EC 1.8.1.9, 1.6.4.5
   H+ + NADPH + Oxidized thioredoxin => NADP+ + Reduced thioredoxin  (cytosol)
   Genes: (trxA and trxB) or (trxB and trxC)

30. Cytochrome oxidase bd (menaquinol-8: 2 protons) (periplasm)
   2 H+ [cytosol] + Menaquinol 8 [cytosol] + 0.5 O2 [cytosol] => H2O [cytosol] + 2 H+ [periplasm] + Menaquinone 8 [cytosol]
   Genes: appC and appB

31. Formate Dehydrogenase (menaquinone-8) (periplasm)
   Formate [periplasm] + 2 H+ [cytosol] + Menaquinone 8 [cytosol] => CO2 [periplasm] + H+ [periplasm] + Menaquinol 8 [cytosol]
   Genes: (fdnG and fdnH and fdnI) or (fdoI and fdoH and fdnG)

32. Dimethyl sulfoxide reductase (Menaquinol 8)
   Dimethyl sulfoxide + Menaquinol 8 => Dimethyl sulfide + H2O + Menaquinone 8  (cytosol)
   Genes: dmsA and dmsB and dmsC

33. Glycerol-3-phosphate dehydrogenase (menaquinone-8)
   Glycerol 3-phosphate + Menaquinone 8 => Dihydroxyacetone phosphate + Menaquinol 8  (cytosol)
   Genes: glpA and glpB and glpC

34. Nitrate reductase (Menaquinol-8) (periplasm)
   2 H+ [cytosol] + Menaquinol 8 [cytosol] + Nitrate [cytosol] => H2O [cytosol] + 2 H+ [periplasm] + Menaquinone 8 [cytosol] + Nitrite [cytosol]
   Genes: (narV and narW and narH and narG) or (narG and narH and narJ and narI)

35. L-Lactate dehydrogenase (menaquinone), EC 1.1.2.3
   L-Lactate + Menaquinone 8 => Menaquinol 8 + Pyruvate  (cytosol)
   Genes: lldD or (ykgE and ykgF and ykgG)

36. Quinol monooxygenase (menaquinol 8)
   Menaquinol 8 + 2 O2 => 2 H+ + Menaquinone 8 + 2 Superoxide anion  (cytosol)
   Genes: ygiN

37. Hydrogenase (menaquinone8: 2 protons) (periplasm)
   Hydrogen [cytosol] + 2 H+ [cytosol] + Menaquinone 8 [cytosol] => 2 H+ [periplasm] + Menaquinol 8 [cytosol]
   Genes: (hyaA and hyaB and hyaC) or (hybC and hybB and hybA and hybO)

38. Trimethylamine N-oxide reductase (menaquinol 8)
   H+ + Menaquinol 8 + Trimethylamine N-oxide => H2O + Menaquinone 8 + Trimethylamine  (cytosol)
   Genes: dmsA and dmsB and dmsC

39. NADH dehydrogenase (menaquinone-8 & 0 protons)
   H+ + Menaquinone 8 + NADH => Menaquinol 8 + NAD+  (cytosol)
   Genes: ndh

40. Trimethylamine N-oxide reductase (menaquinol 8) (periplasm)
   H+ [periplasm] + Menaquinol 8 [cytosol] + Trimethylamine N-oxide [periplasm] => H2O [periplasm] + Menaquinone 8 [cytosol] + Trimethylamine [periplasm]
   Genes: torC and torA

41. NADH dehydrogenase (menaquinone-8 & 3 protons) (periplasm), EC 1.6.5.3
   4 H+ [cytosol] + Menaquinone 8 [cytosol] + NADH [cytosol] => 3 H+ [periplasm] + Menaquinol 8 [cytosol] + NAD+ [cytosol]
   Genes: nuoN and nuoM and nuoL and nuoK and nuoJ and nuoI and nuoH and nuoG and nuoF and nuoE and nuoC and nuoB and nuoA

42. Dimethyl sulfoxide reductase (Menaquinol 8) (periplasm)
   Dimethyl sulfoxide [periplasm] + Menaquinol 8 [cytosol] => Dimethyl sulfide [periplasm] + H2O [periplasm] + Menaquinone 8 [cytosol]

43. NADPH Quinone Reductase (Menaquinone-8)
   H+ + Menaquinone 8 + NADPH => Menaquinol 8 + NADP+  (cytosol)
   Genes: mdaB

44. Dimethyl sulfoxide reductase (Demethylmenaquinol 8)
   2-Demethylmenaquinol 8 + Dimethyl sulfoxide => 2-Demethylmenaquinone 8 + Dimethyl sulfide + H2O  (cytosol)
   Genes: dmsA and dmsB and dmsC

45. Glycerol-3-phosphate dehydrogenase (demethylmenaquinone-8), EC 1.1.99.5
   2-Demethylmenaquinone 8 + Glycerol 3-phosphate => 2-Demethylmenaquinol 8 + Dihydroxyacetone phosphate  (cytosol)
   Genes: glpA and glpB and glpC

46. Trimethylamine N-oxide reductase (demethylmenaquinol 8)
   2-Demethylmenaquinol 8 + H+ + Trimethylamine N-oxide => 2-Demethylmenaquinone 8 + H2O + Trimethylamine  (cytosol)
   Genes: dmsA and dmsB and dmsC

47. Hydrogenase (Demethylmenaquinone-8: 2 protons) (periplasm), EC 1.18.99.1
   2-Demethylmenaquinone 8 [cytosol] + Hydrogen [cytosol] + 2 H+ [cytosol] => 2-Demethylmenaquinol 8 [cytosol] + 2 H+ [periplasm]
   Genes: (hyaA and hyaB and hyaC) or (hybC and hybB and hybA and hybO)

48. Trimethylamine N-oxide reductase (demethylmenaquinol 8) (periplasm)
   2-Demethylmenaquinol 8 [cytosol] + H+ [periplasm] + Trimethylamine N-oxide [periplasm] => 2-Demethylmenaquinone 8 [cytosol] + H2O [periplasm] + Trimethylamine [periplasm]
   Genes: torC and torA

49. NADH dehydrogenase (demethylmenaquinone-8 & 3 protons) (periplasm), EC 1.6.5.3
   2-Demethylmenaquinone 8 [cytosol] + 4 H+ [cytosol] + NADH [cytosol] => 2-Demethylmenaquinol 8 [cytosol] + 3 H+ [periplasm] + NAD+ [cytosol]
   Genes: nuoN and nuoM and nuoL and nuoK and nuoJ and nuoI and nuoH and nuoG and nuoF and nuoE and nuoC and nuoB and nuoA

50. NADH dehydrogenase (demethylmenaquinone-8 & 0 protons)
   2-Demethylmenaquinone 8 + H+ + NADH => 2-Demethylmenaquinol 8 + NAD+  (cytosol)
   Genes: ndh

51. NADPH Quinone Reductase (2-Demethylmenaquinone-8)
   2-Demethylmenaquinone 8 + H+ + NADPH => 2-Demethylmenaquinol 8 + NADP+  (cytosol)
   Genes: mdaB

Genes: atpF, atpE, atpB, atpC, atpD, atpG, atpA, atpH, atpI, caiB, caiC, caiD, appC, appB, cydA, cydB, cyoD, cyoC, cyoB, cyoA, dmsA, dmsB, dmsC, fdoI, fdoH, fdnG, fdnH, fdnI, glpA, glpB, glpC, glpD, gcd, yliI, dld, lldD, ykgE, ykgF, ykgG, hyaA, hyaB, hyaC, hybC, hybB, hybA, hybO, hycG, hycF, hyfG, hycD, hycC, hycB, ndh, nuoN, nuoM, nuoL, nuoK, nuoJ, nuoI, nuoH, nuoG, nuoF, nuoE, nuoC, nuoB, nuoA, mdaB, sthA, pntB, pntA, nirB, nirD, narV, narW, narH, narG, narJ, narI, poxB, ppk, ygiN, sdhC, sdhD, sdhA, sdhB, torC, torA, trxA, trxB, trxC